Selenocompound metabolism in Pseudomonas putida
Subsystem of Nogales2020 - Genome-scale metabolic network of Pseudomonas putida (iJN1462) (BioModels BIOMD0000001093), a genome-scale metabolic model of Pseudomonas putida. It holds 3 reactions and 2 genes.
The model assigns no subsystems; reactions are grouped by the KEGG pathway of their KEGG reaction, so a group may be only a fragment of its pathway.

1. Selenate glutathione reductase
   4 Reduced glutathione + 2 H+ + Selenite → Selenodiglutathione + Oxidized glutathione + 3 H2O  (cytosol)
   Rhea 34906, 34903; KEGG R09367; MetaNetX MNXR104318

2. Selenophosphate synthase, EC 2.7.9.3
   ATP + H2O + Selenide → AMP + Phosphate + Selenophosphate  (cytosol)
   Genes: selD [PP_0823]
   Rhea 18740, 18739; KEGG R03595; MetaNetX MNXR104322

3. Selenocysteine synthase, EC 2.9.1.1
   Selenophosphate + L-Seryl-tRNA(Sec) → H+ + Phosphate + L-Selenocysteinyl-tRNA(Sec)  (cytosol)
   Genes: selA [PP_0493]
   KEGG R08219; MetaNetX MNXR104314

Genes: selA, selD